One subsystem of Kluyveromyces_marxianus-GEM, a genome-scale metabolic model of Kluyveromyces marxianus: 18 reactions and 15 genes.

- 2 farnesyl diphosphate => diphosphate + presqualene diphosphate in the cytoplasm. Farnesyl-diphosphate:farnesyl-diphosphate farnesyltransferase (EC 2.5.1.21), encoded by ERG9 [KLMA_20722]. KEGG R00702.
- H+ + NADPH + presqualene diphosphate => diphosphate + NADP(+) + squalene in the cytoplasm. Presqualene diphosphate:farnesyl-diphosphate farnesyltransferase (EC 2.5.1.21), encoded by ERG9 [KLMA_20722]. KEGG R02872.
- 4alpha-methylzymosterol-4-carboxylate + NADP(+) => 3-dehydro-4-methylzymosterol + CO2 + H+ + NADPH in the cytoplasm. 4alpha-methylzymosterol-4-carboxylate[c]+NADP(+)[c]=>3-dehydro-4-methylzymosterol[c]+carbon dioxide[c]+H+[c]+NADPH[c] (EC 1.1.1.170), encoded by ERG26 [KLMA_40026]. KEGG R07494.
- 3-dehydro-4-methylzymosterol + H+ + NADPH => 4alpha-methylzymosterol + NADP(+) in the cytoplasm. 4alpha-methylzymosterol:NADP+ 3-oxidoreductase (EC 1.1.1.270), encoded by ERG27 [KLMA_40163]. KEGG R07495.
- 4alpha-methylzymosterol + 3 H+ + 3 NADPH + 3 oxygen => CO2 + 4 H2O + 3 NADP(+) + zymosterol in the cytoplasm. 4alpha-methylzymosterol[c]+3 H+[c]+3 NADPH[c]+3 oxygen[c] => carbon dioxide[c]+4 H2O[c]+3 NADP(+)[c]+zymosterol[c], no gene assigned. KEGG R07496.
- S-adenosyl-L-methionine + zymosterol => fecosterol + H+ + S-adenosyl-L-homocysteine in the cytoplasm. S-Adenosyl-L-methionine:zymosterol C-methyltransferase (EC 2.1.1.41), encoded by ERG6 [KLMA_30671]. KEGG R04427.
- H+ + NADPH + oxygen + squalene => (S)-2,3-epoxysqualene + H2O + NADP(+) in the cytoplasm. Squalene,hydrogen-donor:oxygen oxidoreductase (2,3-epoxidizing) (EC 1.14.99.7), encoded by ERG1 [KLMA_30204]. KEGG R02874.
- (S)-2,3-epoxysqualene => lanosterol in the cytoplasm. (S)-2,3-Epoxysqualene mutase (cyclizing, lanosterol-forming) (EC 5.4.99.7), encoded by ERG7 [KLMA_30341]. KEGG R03199.
- 2 H+ + lanosterol + 3 NADPH + 3 oxygen => 4,4-dimethyl-5alpha-cholesta-8,14,24-trien-3beta-ol + formate + 4 H2O + 3 NADP(+) in the cytoplasm. Lanosterol,NADPH:oxygen oxidoreductase (14-methyl cleaving) (EC 1.14.13.70), encoded by CYP707A7 [KLMA_20551]. KEGG R05640.
- 4,4-dimethyl-5alpha-cholesta-8,14,24-trien-3beta-ol + H+ + NADPH => 14-demethyllanosterol + NADP(+) in the cytoplasm. 4,4-dimethyl-5a-cholesta-8,24-dien-3b-ol:NADP+ D14-oxidoreductase (EC 1.3.1.70), encoded by ERG24 [KLMA_80276]. KEGG R05639.
- 14-demethyllanosterol + 3 H+ + 3 NADPH + 3 oxygen => 4alpha-methylzymosterol-4-carboxylate + 4 H2O + 3 NADP(+) in the cytoplasm. 14-demethyllanosterol[c]+3 H+[c]+3 NADPH[c]+3 oxygen[c]=>4alpha-methylzymosterol-4-carboxylate[c]+4 H2O[c]+3 NADP(+)[c] (EC 1.14.13.72), encoded by ERG25 [KLMA_50284]. KEGG R07509.
- fecosterol => episterol in the endoplasmic Reticulum. fecosterol[r]=>episterol[r], encoded by ERG2 [KLMA_60457]. KEGG R07497.
- episterol + NADP(+) => 5,7,24(28)-ergostatrienol + H+ + NADPH in the endoplasmic Reticulum. episterol[r]+NADP(+)[r]=>5,7,24(28)-ergostatrienol[r]+H+[r]+NADPH[r], encoded by ERG3 [KLMA_20308]. KEGG R07505.
- 5,7,24(28)-ergostatrienol + NADP(+) => ergosta-5,7,22,24(28)-tetraen-3beta-ol + H+ + NADPH in the endoplasmic Reticulum. 5,7,24(28)-ergostatrienol[r]+NADP(+)[r]=>ergosta-5,7,22,24(28)-tetraen-3beta-ol[r]+H+[r]+NADPH[r], encoded by cyp524A1 [KLMA_60417]. KEGG R07506.
- ergosta-5,7,22,24(28)-tetraen-3beta-ol + H+ + NADPH => ergosterol + NADP(+) in the endoplasmic Reticulum. ergosterol:NADP+ D24(241)-oxidoreductase (EC 1.3.1.71), encoded by ERG4 [KLMA_40436]. KEGG R05641.
- acyl-CoA + ergosterol => CoA + ergosterol ester in the cytoplasm. Acyl-CoA:cholesterol O-acyltransferase (EC 2.3.1.26), encoded by ARE2 [KLMA_30485]. KEGG R01461.
- acyl-CoA + cholesterol => cholesterol ester + CoA in the cytoplasm. Acyl-CoA:cholesterol O-acyltransferase (EC 2.3.1.26), encoded by ARE2 [KLMA_30485]. KEGG R01461.
- cholesterol ester + H2O => cholesterol + fatty acid in the cytoplasm. cholesterol ester acylhydrolase (EC 3.1.1.13), encoded by YEH2 [KLMA_30221]. KEGG R01462.

Genes: ARE2, ERG9, YEH2, ERG1, ERG7, ERG6, ERG24, CYP707A7, ERG4, ERG26, ERG27, ERG2, ERG3, cyp524A1, ERG25

Subsystem: Steroid biosynthesis